Adar (MGI:MGI:1889575)
GO-CAM causal activity model. Organism: Mus musculus.

Annotated activities:
- Adar has double-stranded RNA adenosine deaminase activity [direct assay, sequence orthology: GO_REF:0000008, PMID 12954622]
- Adar has left-handed Z-DNA binding [author statement supported by traceable reference: PMID 11524677]
- Adar acts causally upstream of or within somatic diversification of immune receptors via somatic mutation [direct assay: PMID 23209284]
- Adar acts causally upstream of or within erythrocyte differentiation [mutant phenotype: PMID 11099415]
- Adar acts causally upstream of or within hematopoietic stem cell homeostasis (occurs in liver) [mutant phenotype: PMID 19060901]
- Adar acts causally upstream of or within hematopoietic stem cell homeostasis (occurs in bone marrow) [mutant phenotype: PMID 19060901]
- Adar acts causally upstream of or within adenosine to inosine editing [mutant phenotype: PMID 14615479]
- Adar acts causally upstream of or within definitive hemopoiesis (occurs in liver) [mutant phenotype: PMID 14615479]
- Adar acts causally upstream of or within hematopoietic progenitor cell differentiation [mutant phenotype: PMID 19805087]
- Adar acts causally upstream of or within osteoblast differentiation [mutant phenotype: PMID 23123729]
- Adar acts causally upstream of or within RISC complex assembly [sequence orthology: PMID 23622242]
- Adar acts causally upstream of or within base conversion or substitution editing [sequence orthology: GO_REF:0000008]
- Adar acts causally upstream of or within defense response to virus [mutant phenotype: PMID 21173229]
- Adar acts causally upstream of or within in utero embryonic development [mutant phenotype: PMID 21173229]
- Adar acts causally upstream of or within negative regulation of type I interferon-mediated signaling pathway [mutant phenotype: PMID 19060901]
- Adar acts causally upstream of or within miRNA processing [mutant phenotype: PMID 23622242]
- Adar acts causally upstream of or within negative regulation of viral genome replication [mutant phenotype: PMID 21173229]
- Adar acts causally upstream of or within negative regulation of apoptotic process [mutant phenotype: PMID 14613934]
- Adar acts causally upstream of or within negative regulation of post-transcriptional gene silencing by regulatory ncRNA [mutant phenotype: PMID 15556947]
- Adar acts causally upstream of or within pre-miRNA processing [sequence orthology: GO_REF:0000008]
- Adar has protein binding; input Wdhd1 [physical interaction: PMID 21266480]
Other statements:
- Adar (located in cytoplasm (part of fibroblast)) [direct assay: PMID 14613934]
- Adar (located in cytoplasm) [direct assay: PMID 12954622]
- Adar (located in cytoplasm) [sequence orthology: GO_REF:0000008]
- Adar (located in nucleolus (part of fibroblast)) [direct assay: PMID 14613934]
- Adar (located in nucleolus) [direct assay: PMID 12954622]
- Adar (located in nucleus (part of fibroblast)) [direct assay: PMID 14613934]
- Adar (located in nucleus) [sequence orthology: GO_REF:0000008]